3'-phosphate/5'-hydroxy nucleic acid ligase
EC 6.5.1.8
Class: Ligases > Forming phosphoric-ester bonds > Ligases that form phosphoric-ester bonds (only sub-subclass identified to date)
Systematic name: poly(ribonucleotide)-3'-phosphate:5'-hydroxy-poly(ribonucleotide) ligase (GMP-forming)
Also called: rtcB (gene name)

Reaction:
* (1) (ribonucleotide)n-3'-phosphate + 5'-hydroxy-(ribonucleotide)m + GTP = (ribonucleotide)n+m + GMP + diphosphate (overall reaction)
* (1a) GTP + [RNA ligase]-L-histidine = [RNA ligase]-Ntau-(5'-guanosyl-phosphono)-L-histidine + diphosphate
* (1b) [RNA ligase]-Ntau-(5'-guanosyl-phosphono)-L-histidine + (ribonucleotide)n-3'-phosphate = (ribonucleotide)n-3'-(5'-diphosphoguanosine) + [RNA ligase]-L-histidine
* (1c) (ribonucleotide)n-3'-(5'-diphosphoguanosine) + 5'-hydroxy-(ribonucleotide)m = (ribonucleotide)n+m + GMP
* (2) (ribonucleotide)n-2',3'-cyclophosphate + 5'-hydroxy-(ribonucleotide)m + GTP + H2O = (ribonucleotide)n+m + GMP + diphosphate (overall reaction)
* (2a) (ribonucleotide)n-2',3'-cyclophosphate + H2O = (ribonucleotide)n-3'-phosphate
* (2b) GTP + [RNA ligase]-L-histidine = [RNA ligase]-Ntau-(5'-guanosyl-phosphono)-L-histidine + diphosphate
* (2c) [RNA ligase]-Ntau-(5'-guanosyl-phosphono)-L-histidine + (ribonucleotide)n-3'-phosphate = (ribonucleotide)n-3'-(5'-diphosphoguanosine) + [RNA ligase]-L-histidine
* (2d) (ribonucleotide)n-3'-(5'-diphosphoguanosine) + 5'-hydroxy-(ribonucleotide)m = (ribonucleotide)n+m + GMP

Substrates:
* (ribonucleotide)n-3'-phosphate; 5'-hydroxy-(ribonucleotide)m; GTP; [RNA ligase]-L-histidine; [RNA ligase]-Ntau-(5'-guanosyl-phosphono)-L-histidine; (ribonucleotide)n-3'-(5'-diphosphoguanosine); (ribonucleotide)n-2',3'-cyclophosphate; H2O

Products:
* (ribonucleotide)n+m; GMP; diphosphate; [RNA ligase]-Ntau-(5'-guanosyl-phosphono)-L-histidine; (ribonucleotide)n-3'-(5'-diphosphoguanosine); [RNA ligase]-L-histidine; (ribonucleotide)n-3'-phosphate

Comment:
* The enzyme is a GTP- and Mn2+-dependent 3'-5' nucleic acid ligase with the ability to join RNA with 3'-phosphate or 2',3'-cyclic-phosphate ends to RNA with 5'-hydroxy ends. It can also join DNA with 3'-phosphate ends to DNA with 5'-hydroxy ends, provided the DNA termini are unpaired [6]. The enzyme is found in members of all three kingdoms of life, and is essential in metazoa for the splicing of intron-containing tRNAs. The reaction follows a three-step mechanism with initial activation of the enzyme by GTP hydrolysis, forming a phosphoramide bond between the guanylate and a histidine residue. The guanylate group is transferred to the 3'-phosphate terminus of the substrate, forming the capped structure [DNA/RNA]-3'-(5'-diphosphoguanosine). When a suitable 5'-OH end is available, the enzyme catalyses an attack of the 5'-OH on the capped end to form a 3'-5' phosphodiester splice junction, releasing the guanylate. When acting on an RNA 2',3'-cyclic-phosphate, the enzyme catalyses an additional reaction, hydrolysing the cyclic phosphate to a 3'-phosphate [9]. The metazoan enzyme requires activating cofactors in order to achieve multiple turnover catalysis [8].

Orthologs:
* tRNA-splicing ligase RtcB (3'-phosphate/5'-hydroxy nucleic acid ligase) (RTCB, rtcB, K14415): human RTCB; E. coli rtcB

History:
* EC 6.5.1.8 created 2017

References:
* Tanaka N et al. RtcB, a novel RNA ligase, can catalyze tRNA splicing and HAC1 mRNA splicing in vivo. J Biol Chem 286:30253-7 (2011) PMID:21757685
* Tanaka N and Shuman S. RtcB is the RNA ligase component of an Escherichia coli RNA repair operon. J Biol Chem 286:7727-31 (2011) PMID:21224389
* Tanaka N et al. Novel mechanism of RNA repair by RtcB via sequential 2',3'-cyclic phosphodiesterase and 3'-Phosphate/5'-hydroxyl ligation reactions. J Biol Chem 286:43134-43 (2011) PMID:22045815
* Desai KK and Raines RT. tRNA ligase catalyzes the GTP-dependent ligation of RNA with 3'-phosphate and 5'-hydroxyl termini. Biochemistry 51:1333-5 (2012) PMID:22320833
* Chakravarty AK et al. RNA ligase RtcB splices 3'-phosphate and 5'-OH ends via covalent RtcB-(histidinyl)-GMP and polynucleotide-(3')pp(5')G intermediates. Proc Natl Acad Sci U S A 109:6072-7 (2012) PMID:22474365
* Chakravarty AK and Shuman S. The sequential 2',3'-cyclic phosphodiesterase and 3'-phosphate/5'-OH ligation steps of the RtcB RNA splicing pathway are GTP-dependent. Nucleic Acids Res 40:8558-67 (2012) PMID:22730297
* Das U et al. Rewriting the rules for end joining via enzymatic splicing of DNA 3'-PO4 and 5'-OH ends. Proc Natl Acad Sci U S A 110:20437-42 (2013) PMID:24218597
* Desai KK et al. Coevolution of RtcB and Archease created a multiple-turnover RNA ligase. RNA 21:1866-72 (2015) PMID:26385509
* Maughan WP and Shuman S. Distinct Contributions of Enzymic Functional Groups to the 2',3'-Cyclic Phosphodiesterase, 3'-Phosphate Guanylylation, and 3'-ppG/5'-OH Ligation Steps of the Escherichia coli RtcB Nucleic Acid Splicing Pathway. J Bacteriol 198:1294-304 (2016) PMID:26858100
